Possible Homo sapiens genes, matched automatically to the figure's text: CKAP2, SYNJ2, RHOC, HSPH1, DPF3, DST, DLG4, ALDOC, POLB, ANK2, GAN, ABR, DNTT, TNFRSF21, PTPRN, RPL32, PWP2, GNL2, BMS1, DCAF13

Caption: Top Left: Gene expression networks activated whilst differentiating cells are treated with varying doses of escitalopram. These figures show transcripts from our experimental data (black) and predicted transcripts (grey) involved in three pathways which show enrichment in our data: (i) Axon (GO:0030424), top left; (ii) Microtubule (GO:0005874), top right; and (iii) Ribosomal Biogenesis (KEGG Pathway), bottom. Genes with an adjacent green arrow represent those showing an increase in expression in response to escitalopram dose, genes marked with a red arrow represent those showing a decrease in expression. [Color figure can be viewed at wileyonlinelibrary.com]
Paper: The genome‐wide expression effects of escitalopram and its relationship to neurogenesis, hippocampal volume, and antidepressant response. Timothy R. Powell, et al. Am J Med Genet B Neuropsychiatr Genet. 2017 Jun;174(4):427-434. PMC5485083, F2
Pathway figure: Top Left: Gene expression networks activated whilst differentiating cells are treated with varying doses of escitalopram
